# Alpha-type platelet-derived growth factor receptor (gene PDGFRA, UniProt P16234, HMDBP01355, locus 4q12); also called CD140 antigen-like family member A, CD140a antigen, PDGF-R-alpha

Organism: Homo sapiens
Type: enzyme
EC: 2.7.10.1
Location: Membrane; Single-pass type I membrane protein
General function: Involved in protein kinase activity
Specific function: Receptor that binds both PDGFA and PDGFB and has a tyrosine-protein kinase activity
Domains: Pkinase_Tyr (PF07714), I-set (PF07679)

## Associated metabolites
Adenosine triphosphate; ADP; N-desmethylimatinib (PMID 15894928, 15921304, 15928335, 15946589, 15995325); Sunitinib (PMID 16638875); Diacylglycerol

## Gene Ontology
Component: membrane; membrane part; cell part; intrinsic to membrane; integral to plasma membrane; integral to membrane
Function: protein tyrosine kinase activity; protein kinase activity; platelet-derived growth factor binding; transmembrane receptor protein tyrosine kinase activity; growth factor binding; vascular endothelial growth factor receptor activity; catalytic activity; transferase activity, transferring phosphorus-containing groups; kinase activity; nucleoside binding; purine nucleoside binding; adenyl nucleotide binding; transferase activity; adenyl ribonucleotide binding; binding; atp binding; protein binding
Process: vascular endothelial growth factor receptor signaling pathway; metabolic process; transmembrane receptor protein tyrosine kinase signaling pathway; enzyme linked receptor protein signaling pathway; cellular metabolic process; protein amino acid phosphorylation; phosphorylation; cell surface receptor linked signaling pathway; signaling pathway; signaling; phosphate metabolic process; phosphorus metabolic process

## References
PMID 14702039, PMID 15489334, PMID 18083107, PMID 17344846, PMID 7896447, PMID 2544881, PMID 2536956, PMID 8586421, PMID 12808148, PMID 11095946, PMID 12660384, PMID 11882663